# superoxide
Type: small molecule
Organism: Homo sapiens
Identifier: CHEBI:18421

Curated causal relations that act on it:
- C5AR1 (C5a anaphylatoxin chemotactic receptor 1) increases the expression of superoxide (small molecule) (indirect).
  Evidence (PMID 1847994): The C5a receptor mediates the pro-inflammatory and chemotactic actions of the complement anaphylatoxin C5a. In addition to stimulating chemotaxis, granule enzyme release and superoxide anion production, this receptor stimulates upregulation of expression and activity of the adhesion molecule MAC-1, and of CR1, and a decrease in cell-surface glycoprotein 100MEL-14 on neutrophils.
- C5AR2 (C5a anaphylatoxin chemotactic receptor 2) increases the expression of superoxide (small molecule) (indirect).
  Evidence (PMID 1847994): The C5a receptor mediates the pro-inflammatory and chemotactic actions of the complement anaphylatoxin C5a. In addition to stimulating chemotaxis, granule enzyme release and superoxide anion production, this receptor stimulates upregulation of expression and activity of the adhesion molecule MAC-1, and of CR1, and a decrease in cell-surface glycoprotein 100MEL-14 on neutrophils.
- MPO-ANCA (complex: ) up-regulates superoxide (small molecule) (indirect).
  Evidence (PMID 15972951; Mus musculus, blood serum): Anti-MPO IgG (250 μg/ml) induces significant superoxide anion production in TNF-α-primed peritoneal exudate cells from WT C57BL/6 mice (black bars) as compared to normal mouse IgG (250 μg/ml) or buffer alone.
- PI3K (complex: PIK3R1, PIK3CA) up-regulates the quantity of superoxide (small molecule) (indirect).
  Evidence (PMID 23994464): The PI3Kγ pathway (but not PLCβ2/3) is required for chemotaxis of the cells while both pathways are required for GPCR-induced superoxide release
- PLCB2 (1-phosphatidylinositol 4,5-bisphosphate phosphodiesterase beta-2) up-regulates the quantity of superoxide (small molecule) (indirect).
  Evidence (PMID 23994464): The PI3Kγ pathway (but not PLCβ2/3) is required for chemotaxis of the cells while both pathways are required for GPCR-induced superoxide release
- PLCB3 (1-phosphatidylinositol 4,5-bisphosphate phosphodiesterase beta-3) up-regulates the quantity of superoxide (small molecule) (indirect).
  Evidence (PMID 23994464): The PI3Kγ pathway (but not PLCβ2/3) is required for chemotaxis of the cells while both pathways are required for GPCR-induced superoxide release
- CYBB (NADPH oxidase 2) up-regulates the quantity of superoxide (small molecule) by chemical modification.
  Evidence (PMID 17237347; Homo sapiens): Over the last years, six homologs of the cytochrome subunit of the phagocyte NADPH oxidase were found: NOX1, NOX3, NOX4, NOX5, DUOX1, and DUOX2. Together with the phagocyte NADPH oxidase itself (NOX2/gp91phox), the homologs are now referred to as the NOX family of NADPH oxidases. These enzymes share the capacity to transport electrons across the plasma membrane and to generate superoxide and other downstream reactive oxygen species (ROS).
- DUOX1 (Dual oxidase 1) up-regulates the quantity of superoxide (small molecule) by chemical modification.
  Evidence (PMID 17237347; Homo sapiens): Over the last years, six homologs of the cytochrome subunit of the phagocyte NADPH oxidase were found: NOX1, NOX3, NOX4, NOX5, DUOX1, and DUOX2. Together with the phagocyte NADPH oxidase itself (NOX2/gp91phox), the homologs are now referred to as the NOX family of NADPH oxidases. These enzymes share the capacity to transport electrons across the plasma membrane and to generate superoxide and other downstream reactive oxygen species (ROS).
- DUOX2 (Dual oxidase 2) up-regulates the quantity of superoxide (small molecule) by chemical modification.
  Evidence (PMID 17237347; Homo sapiens): Over the last years, six homologs of the cytochrome subunit of the phagocyte NADPH oxidase were found: NOX1, NOX3, NOX4, NOX5, DUOX1, and DUOX2. Together with the phagocyte NADPH oxidase itself (NOX2/gp91phox), the homologs are now referred to as the NOX family of NADPH oxidases. These enzymes share the capacity to transport electrons across the plasma membrane and to generate superoxide and other downstream reactive oxygen species (ROS).
- NOX1 (NADPH oxidase 1) up-regulates the quantity of superoxide (small molecule) by chemical modification.
  Evidence (PMID 17237347; Homo sapiens): Over the last years, six homologs of the cytochrome subunit of the phagocyte NADPH oxidase were found: NOX1, NOX3, NOX4, NOX5, DUOX1, and DUOX2. Together with the phagocyte NADPH oxidase itself (NOX2/gp91phox), the homologs are now referred to as the NOX family of NADPH oxidases. These enzymes share the capacity to transport electrons across the plasma membrane and to generate superoxide and other downstream reactive oxygen species (ROS).
- NOX3 (NADPH oxidase 3) up-regulates the quantity of superoxide (small molecule) by chemical modification.
  Evidence (PMID 17237347; Homo sapiens): Over the last years, six homologs of the cytochrome subunit of the phagocyte NADPH oxidase were found: NOX1, NOX3, NOX4, NOX5, DUOX1, and DUOX2. Together with the phagocyte NADPH oxidase itself (NOX2/gp91phox), the homologs are now referred to as the NOX family of NADPH oxidases. These enzymes share the capacity to transport electrons across the plasma membrane and to generate superoxide and other downstream reactive oxygen species (ROS).
- NOX4 (NADPH oxidase 4) up-regulates the quantity of superoxide (small molecule) by chemical modification.
  Evidence (PMID 17237347; Homo sapiens): Over the last years, six homologs of the cytochrome subunit of the phagocyte NADPH oxidase were found: NOX1, NOX3, NOX4, NOX5, DUOX1, and DUOX2. Together with the phagocyte NADPH oxidase itself (NOX2/gp91phox), the homologs are now referred to as the NOX family of NADPH oxidases. These enzymes share the capacity to transport electrons across the plasma membrane and to generate superoxide and other downstream reactive oxygen species (ROS).
- NOX5 (NADPH oxidase 5) up-regulates the quantity of superoxide (small molecule) by chemical modification.
  Evidence (PMID 17237347; Homo sapiens): Over the last years, six homologs of the cytochrome subunit of the phagocyte NADPH oxidase were found: NOX1, NOX3, NOX4, NOX5, DUOX1, and DUOX2. Together with the phagocyte NADPH oxidase itself (NOX2/gp91phox), the homologs are now referred to as the NOX family of NADPH oxidases. These enzymes share the capacity to transport electrons across the plasma membrane and to generate superoxide and other downstream reactive oxygen species (ROS).
- SOD1 (Superoxide dismutase [Cu-Zn]) down-regulates the quantity of superoxide (small molecule) by chemical modification.
  Evidence (PMID 29301787; Homo sapiens): Oxidative stress contributes to diabetes mellitus (DM)–induced endothelial dysfunction, which is one of the most common causes of cardiovascular morbidity and mortality.1,2 The major cellular defense against superoxide (O2•−) is SODs (superoxide dismutases), which consists of the SOD1 (cytoplasmic copper zinc SOD [Cu/ZnSOD]), the SOD2 (mitochondrial MnSOD), and the SOD3 (extracellular Cu/ZnSOD).
- SOD2 (Superoxide dismutase [Mn], mitochondrial) down-regulates the quantity of superoxide (small molecule) by chemical modification.
  Evidence (PMID 29301787; Homo sapiens): Oxidative stress contributes to diabetes mellitus (DM)–induced endothelial dysfunction, which is one of the most common causes of cardiovascular morbidity and mortality.1,2 The major cellular defense against superoxide (O2•−) is SODs (superoxide dismutases), which consists of the SOD1 (cytoplasmic copper zinc SOD [Cu/ZnSOD]), the SOD2 (mitochondrial MnSOD), and the SOD3 (extracellular Cu/ZnSOD).
- SOD3 (Extracellular superoxide dismutase [Cu-Zn]) down-regulates the quantity of superoxide (small molecule) by chemical modification.
  Evidence (PMID 29301787; Homo sapiens): Oxidative stress contributes to diabetes mellitus (DM)–induced endothelial dysfunction, which is one of the most common causes of cardiovascular morbidity and mortality.1,2 The major cellular defense against superoxide (O2•−) is SODs (superoxide dismutases), which consists of the SOD1 (cytoplasmic copper zinc SOD [Cu/ZnSOD]), the SOD2 (mitochondrial MnSOD), and the SOD3 (extracellular Cu/ZnSOD).